(E)-3-(Methoxycarbonyl)pent-2-enedioate
KEGG compound C11514
Also called: (2E)-3-(Methoxycarbonyl)pent-2-enedioic acid

## Properties
- Formula: C7H8O6
- Exact mass: 188.0321
- Mol weight: 188.13

## Reactions
- S-Adenosyl-L-methionine + trans-Aconitate <=> S-Adenosyl-L-homocysteine + (E)-3-(Methoxycarbonyl)pent-2-enedioate (R05763, EC 2.1.1.144)

## Classification
- Lipids > FA  Fatty acyls > FA07 Fatty esters > FA0701 Wax monoesters

## Cross-references
- PubChem: 13684
- ChEBI: 15663
- LIPIDMAPS: LMFA07010698
- NIKKAJI: J2.774.836H
